Pathway figure: Mechanisms related to ferroptosis of ECs in sepsis
Paper: Sepsis-Induced Endothelial Dysfunction: Permeability and Regulated Cell Death. Wei Zhang, et al. J Inflamm Res. 2024;17(NA). PMC11612565, F5
Text mining of the figure suggests these Homo sapiens genes: KEAP1, STEAP1, GPX4, IGF2BP2, ATF3, SDC1, SIRT1, NOX4, GDF11

Caption: Overview of the mechanisms related to ferroptosis of ECs in sepsis. NRF2 and GPX4 act as the key proteins in ferroptosis. Exosomes derived from ADSCs, rich in miR-125-5p, can influence the expression of NRF2, alleviating ferroptosis. Dexmedetomidine and STEAP1 can also regulate ferroptosis via NRF2. NETs may promote ferroptosis by blocking the formation of the SDC-1/HS complex and interfering with the cMET signaling pathway. Moreover, circEXOC5 can recruit IGF2BP2 to induce the degradation of ATF3 mRNA, inducing EC ferroptosis. GDF11 can inhibit ferroptosis by activating the SIRT1/ NOX4 pathway. Created in BioRender. Jiang, L. (2024) http://BioRender.com/p37f510
